MGAM (Homo sapiens): relations recorded in KEGG
Pathway Commons derived these pairs by rule from the database's reactions. Any PMIDs belong to those reactions, and may not test the pair.

MGAM catalyses a step that follows the step catalysed by GALM.
MGAM catalyses a step that precedes the step catalysed by GALM.